Pathway figure: PD-1/PD-L1 Axis as a Potential Therapeutic Target for Multiple Sclerosis: A T Cell Perspective
Paper: PD-1/PD-L1 Axis as a Potential Therapeutic Target for Multiple Sclerosis: A T Cell Perspective. HaiXia Li, et al. Front Cell Neurosci. 2021;15:716747. PMC8350166, F1
Text mining of the figure suggests these Homo sapiens genes: PTEN, CD28, MTOR, APC, STAT3
Text mining of the figure suggests these Mus musculus genes: Pten, Cd28, Mtor, Apc, Stat3, ras

Caption: The PD-1/PD-L1 axis in T cells differentiation and proliferation. PD-L1 (mainly expressed on APCs) binds to PD-1 on the surface of T cells and generates a co-inhibitory signal. The PD-1/PD-L1 interaction recruits SHP2 to block CD28-mediated activation of PI3K and AKT (i.e., reduce the levels of p-P13K and p-AKT). PD-L1 decreases the activity of mTOR by inhibiting p-AKT, and the mTOR pathway upregulates the expression of Foxp3 (↑) and downregulates the expression of p-STAT3 (↓), thereby inducing Treg/Th2 differentiation and inhibits Th1/Th17 cell differentiation. PD-L1 can promote the expression of PTEN. PTEN dephosphorylates the inositol PIP3 on cell membranes to generate PIP2 and then antagonizes PI3K, which mediates cell growth, metabolism, proliferation, and survival signals. The PD-1/PD-L1 interaction inhibits Ras, which inhibits the activation of downstream MAPK/ERK signaling, leading to a reduction in ubiquitin ligase SCFSkp2-driven degradation of p27kip1. This process results in the accumulation of p27kip1, inhibition of Cdks, and further inhibition of T cell proliferation. Furthermore, PD-1 inhibits T cell proliferation by upregulating p27, p15, and Smad3, but inhibiting CDC25A.
